Vidarabine
Homo sapiens, Comparative Toxicogenomics Database, MeSH D014740

Vidarabine results in increased activity of protein:
- NR1I2 (PMID 25455453)
